alkylmercury lyase
Rhea reaction RHEA:18777

Enzyme classification: EC 4.99.1.2, alkylmercury lyase
Equation: an alkylmercury + H(+) = an alkane + Hg(2+)
Left side:
- an alkylmercury [primary alkymercury(1+)]: CHEBI:83725; formula CH2HgR, charge 1; SMILES *C[Hg+]
- H(+) [hydron]: CHEBI:15378; formula H, charge 1; SMILES [H+]
Right side:
- an alkane [alkane]: CHEBI:18310; formula CH3R, charge 0; SMILES *C
- Hg(2+) [mercury(2+)]: CHEBI:16793; formula Hg, charge 2; SMILES [Hg+2]
Reaction SMILES (left to right): *C[Hg+].[H+]>>*C.[Hg+2]
Status: approved, chemically balanced.
Gene Ontology function: GO:0018836 alkylmercury lyase activity
Cross-references: MetaCyc ALKYLMERCURY-LYASE-RXN; KEGG R03529

Enzymes curated in Swiss-Prot (10 proteins, 10 organisms):
- Bacillus cereus: merB1, Alkylmercury lyase (P16172)
- Clostridium butyricum: merB, Alkylmercury lyase (P62224; by sequence model)
- Escherichia coli: merB, Alkylmercury lyase (P77072)
- Klebsiella pneumoniae: merB, Alkylmercury lyase (P62225; by sequence model)
- Pseudomonas putida (Arthrobacter siderocapsulatus): merB, Alkylmercury lyase (Q8G9P0)
- Rhizobium meliloti (Ensifer meliloti) (Sinorhizobium meliloti): merB, Alkylmercury lyase (Q91UN2)
- Serratia marcescens: merB, Alkylmercury lyase (P08664)
- Staphylococcus aureus: merB, Alkylmercury lyase (P08653)
- Staphylococcus epidermidis (strain ATCC 12228 / FDA PCI 1200): merB, Alkylmercury lyase (Q8CU52)
- Streptomyces lividans: merB, Alkylmercury lyase (P30342)

Literature: PMID:9382
